Reaction: Phosphatidylethanolamine(18:0/16:1(9Z)) + 1,2-Diacyl-sn-glycerol (1-(9Z)-octadecenoyl,2-hexadecanoyl, 18:1(9Z)/16:0) = Triacylglycerol (18:1(9Z)/16:0/16:1(9Z)) + 1-octadecanoyl-sn-glycero-3-phosphoethanolamine
Not balanced or not checked.
Compounds:
- Phosphatidylethanolamine(18:0/16:1(9Z)) (MNXM1093868; biggM:pe1801619Z)
- 1,2-Diacyl-sn-glycerol (1-(9Z)-octadecenoyl,2-hexadecanoyl, 18:1(9Z)/16:0) (MNXM146745; biggM:12dgr1819Z160)
- Triacylglycerol (18:1(9Z)/16:0/16:1(9Z)) (MNXM1094215; biggM:tag1819Z1601619Z)
- 1-octadecanoyl-sn-glycero-3-phosphoethanolamine (MNXM722840; chebi:75036), C23H48NO7P, charge 0, SMILES CCCCCCCCCCCCCCCCCC(=O)OC[C@@H](O)COP(=O)([O-])OCC[NH3+]

The same reaction in each source database:
- BiGG: 1-Acyl-sn-glycero-3-phosphoethanolamine (n-C18:0) + Triacylglycerol (18:1(9Z)/16:0/16:1(9Z)) = 1,2-Diacyl-sn-glycerol (1-(9Z)-octadecenoyl,2-hexadecanoyl, 18:1(9Z)/16:0) + Phosphatidylethanolamine(18:0/16:1(9Z))

Names: Phospholipid: diacylglycerol acyltransferase (18:1(9Z)/16:0/16:1(9Z))

Source identifiers: BiGG PLDAGAT_OLE_PALM_HDE_PE_12_c
MetaNetX MNXR161846
